Pathway figure: Renoprotective Effects of Mangiferin: Pharmacological Advances and Future Perspectives
Paper: Renoprotective Effects of Mangiferin: Pharmacological Advances and Future Perspectives. Sumaya Akter, et al. Int J Environ Res Public Health. 2022 Feb;19(3):1864. PMC8834953, F3
Automatic matches of the figure's words to Homo sapiens gene names (unchecked): HMGB1, NLRP3, IL1B
Automatic matches of the figure's words to Mus musculus gene names (unchecked): H2, Hmgb1, Nlrp3

Caption: Mechanisms involved in the pathogenesis of inflammation in the kidney. Stress stimuli example for, cisplatin, DGal, STZ, LPS, OPN, high glucose, and H2O2 generate ROS in the kidney. Accumulation of ROS induces inflammation through the activation of the NLRP3 inflammasome. NLRP3 involves a multi-protein complex known as inflammasome, which triggers the NF-κB signaling pathway. HMGB1 protein is a late inflammation instigating compound which activates the NF-κB signaling pathway by binding with Toll-like receptors. The NF-κB pathway further promotes an inflammatory storm by releasing inflammatory cytokines (TNF-α, IL-1β, IL-6, IL-18), which ultimately leads to kidney damage. High-mobility group box 1; HMGB1, D (+) galactosamine; DGal, osteopontin; OPN, Streptozotocin; STZ, reactive oxygen species; ROS, IL-6; interleukin-6, IL-1β; Interleukin 1β, TNFα; Tumor Necrosis Factor-α.
